EC 1.1.1.86, ketol-acid reductoisomerase (SABIO-RK enzyme)
Other names: (R)-2,3-dihydroxy-3-methylbutanoate:NADP+ oxidoreductase (isomerizing); dihydroxyisovalerate dehydrogenase (isomerizing); acetohydroxy acid isomeroreductase; ketol acid reductoisomerase; alpha-keto-beta-hydroxylacyl reductoisomerase; 2-hydroxy-3-keto acid reductoisomerase; acetohydroxy acid reductoisomerase; acetolactate reductoisomerase; dihydroxyisovalerate (isomerizing) dehydrogenase; isomeroreductase; reductoisomerase
Class: Oxidoreductases > Acting on the CH-OH group of donors > With NAD(+) or NADP(+) as acceptor

Reactions measured:
- H+ + NADPH + 2-Acetolactate <-> NADP+ + 2,3-Dihydroxy-3-methylbutanoate
- NADP+ + (R)-2,3-Dihydroxy-3-methylbutanoate <-> H+ + NADPH + (S)-2-Acetolactate
- NADP+ + (R)-2,3-Dihydroxy-3-methylbutanoate <-> H+ + NADPH + (R)-3-Hydroxy-3-methyl-2-oxobutanoate
- NADP+ + (R)-2,3-Dihydroxy-3-methylpentanoate <-> H+ + NADPH + (S)-2-Hydroxy-3-methyl-3-oxopentanoate
- (S)-2-Aceto-2-hydroxybutanoate <-> (S)-2-Hydroxy-3-methyl-3-oxopentanoate
- (S)-2-Acetolactate <-> (R)-3-Hydroxy-3-methyl-2-oxobutanoate
- NADP+ + D-Glycerate <-> H+ + NADPH + 3-Hydroxypyruvate
- NADP+ + (R)-2,3-Dihydroxy-3-methylbutanoate <-> H+ + NADPH + 3-Hydroxy-3-methyl-2-oxobutanoate
- 2-Acetolactate <-> 3-Hydroxy-3-methyl-2-oxobutanoate
- NADP+ + (R)-Pantoate <-> H+ + NADPH + 2-Dehydropantoate
- H+ + NADPH + alpha-Ketovaline <-> NADP+ + Hydroxyisovalerate
- H+ + NADPH + 2-Oxopentanoate <-> NADP+ + D-2-Hydroxyvalerate
- H+ + NADPH + 2-Oxobutyrate <-> NADP+ + D-2-Hydroxybutyrate
- Pyruvate + H+ + NADPH <-> NADP+ + D-Lactate
- H+ + NADPH + 3-Hydroxy-2-oxobutanoate <-> NADP+ + Tartrate
- NADH + H+ + 2-Acetolactate <-> NAD+ + 2,3-Dihydroxy-3-methylbutanoate